Organism: Homo sapiens
Source: GPCRdb, subfamily

Members (12):
HTR1A, HTR1B, HTR1D, HTR1E, HTR1F, HTR2A, HTR2B, HTR2C, HTR4, HTR5A, HTR6, HTR7

Category: 5-Hydroxytryptamine receptors